Planar cell polarity (PCP) pathway regulates epithelial cell and tissue polarity by regulating the actin cytoskeleton
Wnt/β-catenin signaling plays an ever-expanding role in stem cell self-renewal, tumorigenesis and cancer chemoresistance. Maryam K. Mohammed, et al. Genes Dis. 2016 Mar;3(1):11-40. PMC4827448, F3

The planar cell polarity (PCP) pathway regulates epithelial cell and tissue polarity by regulating the actin cytoskeleton. Following non-canonical Wnt ligand binding to Fz and co-localization of a co-receptor, Dsh is activated and localized to the inner membrane leaflet. PDZ and DEP domains simultaneously activate small GTPases Rho and Rac through parallel pathways, as well as the actin-binding protein Profilin. Activation of Rho and Profilin occur through a Dishevelled associated activator of morphogenesis 1 (Daam1)-dependent pathway; Rac activation is Daam1-independent. Activation of Rho-associated kinase (ROCK) and myosin occur downstream of Rho activation, leading to modification and rearrangement of the actin cytoskeleton. Rac GTPase activates JNK, whose downstream effects leading to cytoskeletal modification remain poorly characterized. This cytoskeletal modification regulates both the apical-basal polarity of cells and the polarity of cells within an epithelial layer.

Candidate Homo sapiens genes, from OCR of the figure and alias matching: WNT1, WNT2, WNT2B, WNT3, WNT3A, WNT4, WNT6, WNT7A, WNT7B, WNT8A, WNT8B, WNT9A, WNT9B, WNT10A, WNT10B, WNT11, WNT16, WNT5A, WNT5B, CRX, RPGR, DAAM1, AKT1, RAC1, RAC2, RAC3, RHOG, RHO, RHOD, RHOA, RHOB, RHOC, MAPK8, MAPK9, MAPK10, ROCK1, ROCK2, ACTA1, ACTA2, ACTB, ACTC1, ACTG1, ACTG2
